Caption: GA signaling pathway. GA binds to GIBBERELLIN-INSENSITIVE DWARF1 (GID1), then DELLA growth inhibitors (DELLAs) are recruited to be ubiquitinated by SCF SLEEPY1 (SLY1)/GID2, and, ultimately, the ubiquitinated DELLAs are degraded by the 26S proteasome [48]
Paper: Factors Influencing Seed Dormancy and Germination and Advances in Seed Priming Technology. Yanfeng Fu, et al. Plants (Basel). 2024 May;13(10). PMC11125191, F5
Pathway figure: GA signaling pathway
